Histidine Metabolism in Homo sapiens
Subsystem of iAT_PLT_636, a genome-scale metabolic model of Homo sapiens. It holds 1 reaction and 2 genes.

- H+ + L-Histidine -> CO2 + Histamine extracellular in the cytosol. Histidine decarboxylase (EC 4.1.1.22, 4.1.1.28), encoded by HDC or DDC. Rhea 20843, 20841; KEGG R01167; MetaNetX MNXR100581.

Genes: HDC, DDC